4-((alpha-L-rhamnosyloxy)benzyl)isothiocyanate
Homo sapiens, Comparative Toxicogenomics Database, MeSH C000600309

4-((alpha-L-rhamnosyloxy)benzyl)isothiocyanate results in increased expression of mRNA:
- APP, CAT, HMOX1, MAPK8, NFE2L2, NQO1 (PMID 31521693)

4-((alpha-L-rhamnosyloxy)benzyl)isothiocyanate results in increased expression of protein:
- NFE2L2, NQO1, REL, SOD1 (PMID 31521693)

Interactions in context:
- 4-((alpha-L-rhamnosyloxy)benzyl)isothiocyanate inhibits the reaction [Hydrogen Peroxide results in increased expression of APP mRNA] (PMID 31521693)
- 4-((alpha-L-rhamnosyloxy)benzyl)isothiocyanate inhibits the reaction [Hydrogen Peroxide results in increased expression of BACE1 mRNA] (PMID 31521693)
- 4-((alpha-L-rhamnosyloxy)benzyl)isothiocyanate inhibits the reaction [Hydrogen Peroxide results in decreased expression of CAT mRNA] (PMID 31521693)
- 4-((alpha-L-rhamnosyloxy)benzyl)isothiocyanate inhibits the reaction [Hydrogen Peroxide results in decreased expression of GCLC mRNA] (PMID 31521693)
- 4-((alpha-L-rhamnosyloxy)benzyl)isothiocyanate inhibits the reaction [Hydrogen Peroxide results in decreased expression of GSTK1 mRNA] (PMID 31521693)
- 4-((alpha-L-rhamnosyloxy)benzyl)isothiocyanate inhibits the reaction [Hydrogen Peroxide results in decreased expression of HMOX1 mRNA] (PMID 31521693)
- 4-((alpha-L-rhamnosyloxy)benzyl)isothiocyanate inhibits the reaction [Hydrogen Peroxide results in decreased expression of KEAP1 mRNA] (PMID 31521693)
- 4-((alpha-L-rhamnosyloxy)benzyl)isothiocyanate inhibits the reaction [Hydrogen Peroxide results in decreased expression of MAPT mRNA] (PMID 31521693)
- 4-((alpha-L-rhamnosyloxy)benzyl)isothiocyanate inhibits the reaction [Hydrogen Peroxide results in decreased expression of NFE2L2 mRNA] (PMID 31521693)
- [Hydrogen Peroxide co-treated with 4-((alpha-L-rhamnosyloxy)benzyl)isothiocyanate] results in increased expression of NFE2L2 protein (PMID 31521693)
- 4-((alpha-L-rhamnosyloxy)benzyl)isothiocyanate inhibits the reaction [Hydrogen Peroxide results in decreased expression of NFKBIA mRNA] (PMID 31521693)
- 4-((alpha-L-rhamnosyloxy)benzyl)isothiocyanate inhibits the reaction [Hydrogen Peroxide results in decreased expression of NQO1 mRNA] (PMID 31521693)
- 4-((alpha-L-rhamnosyloxy)benzyl)isothiocyanate promotes the reaction [Hydrogen Peroxide results in increased expression of NQO1 protein] (PMID 31521693)
- 4-((alpha-L-rhamnosyloxy)benzyl)isothiocyanate inhibits the reaction [Hydrogen Peroxide results in increased expression of REL mRNA] (PMID 31521693)
- 4-((alpha-L-rhamnosyloxy)benzyl)isothiocyanate promotes the reaction [Hydrogen Peroxide results in increased expression of REL protein] (PMID 31521693)
- 4-((alpha-L-rhamnosyloxy)benzyl)isothiocyanate inhibits the reaction [Hydrogen Peroxide results in decreased expression of SOD1 mRNA] (PMID 31521693)
- 4-((alpha-L-rhamnosyloxy)benzyl)isothiocyanate promotes the reaction [Hydrogen Peroxide results in increased expression of SOD1 protein] (PMID 31521693)
- 4-((alpha-L-rhamnosyloxy)benzyl)isothiocyanate inhibits the reaction [Hydrogen Peroxide results in decreased expression of SOD2 mRNA] (PMID 31521693)
